Pathway: tetrahydrofolate interconversion
Organism: Anoxybacillus flavithermus (strain DSM 21510 / WK1)

Class: One-carbon metabolism

Member: Bifunctional protein FolD, gene folD (Aflv_0944), UniProt B7GHF9, EC 1.5.1.5, 3.5.4.9
  (6R)-5,10-methylene-5,6,7,8-tetrahydrofolate + NADP(+) = (6R)-5,10-methenyltetrahydrofolate + NADPH [RHEA:22812]
  (6R)-5,10-methenyltetrahydrofolate + H2O = (6R)-10-formyltetrahydrofolate + H(+) [RHEA:23700]
  Evidence for the pathway: by sequence model
Member: Serine hydroxymethyltransferase, gene glyA (Aflv_2713), UniProt B7GMG4, EC 2.1.2.1
  (6R)-5,10-methylene-5,6,7,8-tetrahydrofolate + glycine + H2O = (6S)-5,6,7,8-tetrahydrofolate + L-serine [RHEA:15481]
  Cofactors: pyridoxal 5'-phosphate
  Location: Cytoplasm
  Evidence for the pathway: by sequence model
